Relations of Homo sapiens CD5 in PhosphoSitePlus, through Pathway Commons

CD5 has its phosphorylation controlled by CSNK2A1 [PMID 9834084, 19690332, 23749302, 23911959, 27251275]; FYN [PMID 11298344, 11751967, 12522270, 15144186, 15659558, 16493040 and 5 more]; LCK [PMID 11298344, 11751967, 12522270, 15144186, 15659558, 16493040 and 5 more]; PRKCA [PMID 11123317]; PRKCG [PMID 11123317].